# Irr regulon

Organism: Oceanicola batsensis HTCC2597
Source: RegPrecise 3
Regulator type: Transcription factor
Regulation mode: repressor
Size: 12 genes in 3 operons
Method: comparative genomics reconstruction; positions are relative to the first gene's start codon

Regulated operons:
- iscR-sufS-sufB-PF01906-PDB:3cvoA-sufC-sufD-PF04893-PF04893-sufS2. Site: ACCTTAGAAAGATTCTAAAGC at -114 (score 5). Genes: iscR (OB2597_03589): Iron-sulfur cluster regulator IscR; sufS (OB2597_03584): Cysteine desulfurase (EC 2.8.1.7); sufB (OB2597_03579): Iron-sulfur assembly protein SufB; PF01906 (OB2597_03574): hypothetical protein; PDB:3cvoA (OB2597_03569): hypothetical protein; sufC (OB2597_03564): Iron-sulfur cluster assembly ATPase protein SufC; sufD (OB2597_03559): Iron-sulfur cluster assembly protein SufD; PF04893 (OB2597_03554): hypothetical protein; PF04893 (OB2597_03549): hypothetical protein; sufS2 (OB2597_03544): Cysteine desulfurase (EC 2.8.1.7), SufS subfamily.
- fssA. Site: GAATTAGAACGGTTCTAAATC at -79 (score 5.2). Genes: fssA (OB2597_10089): putative nifU-like iron-sulphur cluster scaffold protein.
- bfr. Site: TTTTTGGAATAATTCTAAATT at -85 (score 6.1). Genes: bfr (OB2597_06815): Bacterioferritin (cytochrome b1).

Biological process: Iron homeostasis
Effector: Heme
Regulator family: FUR
Regulator locus tag: OB2597_14726
Regulog: Irr - Rhodobacterales
